Pyruvate fermentation to lactate in Lactobacillus acidophilus (strain ATCC 700396 / NCK56 / N2 / NCFM)

Class: Fermentation

Sub-pathway: (S)-lactate from pyruvate
Step 1 of 1: L-lactate dehydrogenase 1, gene ldh1 (LBA0271), UniProt Q5FMB0, EC 1.1.1.27
  (S)-lactate + NAD(+) = pyruvate + NADH + H(+) [RHEA:23444]
  Location: Cytoplasm
  Evidence for the pathway: by sequence model
Step 1 of 1: L-lactate dehydrogenase 2, gene ldh2 (LBA0910), UniProt Q5FKK7, EC 1.1.1.27
  (S)-lactate + NAD(+) = pyruvate + NADH + H(+) [RHEA:23444]
  Location: Cytoplasm
  Function: Catalyzes the conversion of lactate to pyruvate.
  Evidence for the pathway: by sequence model
